Curated chemical-gene interactions, Comparative Toxicogenomics Database
Organism: Equus caballus

Interactions in context:
- salsolinol inhibits the reaction [the compound binds to [FTH1 protein binds to FTL protein]] (PMID 19433265)

Compound: Iron (MeSH D007501)
